Organism: Homo sapiens

Steps in order:

(1) RHOF auto-activates
RHOF (Rif) possesses an elevated intrinsic guanine nucleotide exchange activity (Jaiswal, Fansa et al. 2013). As GTP is more abundant in cells than GDP (Traut 1994), the exchange of guanine nucleotide on RHOF is spontaneous and insensitive to the presence of EDTA. RHOF is thought to be present in a constitutively active state (Jaiswal, Fansa et al. et al. 2013).
Reaction: RHOF:GDP [plasma membrane] + GTP [cytosol] => GDP [cytosol] + RHOF:GTP [plasma membrane]
Catalyst: RHOF:GDP [plasma membrane], guanyl-nucleotide exchange factor activity (active unit: RHOF)
Where:
  RHOF:GDP = complex of RHOF, GDP
  RHOF:GTP = complex of RHOF, GTP
Evidence (PubMed): 23096567, 7877593
Leads to: step 2, step 3

(2) RHOF GAPs stimulate RHOF GTPase activity
The following GTPase activating proteins (GAPs) were shown to bind RHOF and stimulate its GTPase activity, resulting in GTP to GDP hydrolysis and conversion of the active RHOF:GTP complex into the inactive RHOF:GDP complex (the study by Bagci et al. 2020 reported binding of GAPs to active RHOF without testing for RHOF-directed GAP activity and is cited as a supporting evidence):
ARHGAP1 (Amin et al. 2016; supported by Bagci et al. 2020)
The following candidate RHOF GAPs were reported by Bagci et al. 2020 to bind active RHOF, but their RHOF-directed GAP activity has not been tested:
ARHGAP5 (Bagci et al. 2020)
ARHGAP12 (Bagci et al. 2020)
ARHGAP21 (Bagci et al. 2020)
ARHGAP32 (Bagci et al. 2020)
ARHGAP39 (Bagci et al. 2020)
DEPDC1B (Bagci et al. 2020)
MYO9B (Bagci et al. 2020)
PIK3R1 (Bagci et al. 2020)
PIK3R2 (Bagci et al. 2020)
SRGAP2 (Bagci et al. 2020)
SYDE1 (Bagci et al. 2020)
The following GAPs were reported to not act on RHOF or were reported by Bagci et al. 2020 to not bind active RHOF without testing of their RHOF-directed GAP activity:
ABR (Amin et al. 2016; Bagci et al. 2020)
ARAP2 (Bagci et al. 2020)
ARAP3 (Bagci et al. 2020)
ARHGAP17 (Amin et al. 2016; Bagci et al. 2020)
ARHGAP26 (Amin et al. 2016)
ARHGAP29 (Bagci et al. 2020)
ARHGAP31 (Bagci et al. 2020)
ARHGAP35 (Amin et al. 2016); Bagci et al. 2020)
ARHGAP42 (Bagci et al. 2020)
BCR (Bagci et al. 2020)
DLC1 (Amin et al. 2016)
MYO9A (Bagci et al. 2020)
OCRL (Lichter Konecki et al. 2006; Erdmann et al. 2007; Bagci et al. 2020)
OPHN1 (Amin et al. 2016; Bagci et al. 2020)
RACGAP1 (Amin et al. 2016; Bagci et al. 2020)
STARD13 (Amin et al. 2016)
STARD8 (Amin et al. 2016)
Reaction: H2O [cytosol] + RHOF:GTP [plasma membrane] => RHOF:GDP [plasma membrane] + Pi [cytosol]
Catalyst: RHOF GAPs [cytosol], GTPase activator activity
Where:
  RHOF GAPs = any of ARHGAP1, ARHGAP5, ARHGAP12, ARHGAP21, ARHGAP32, ARHGAP39, Depdc1B, MYO9B, PIK3R1, PIK3R2, SrGAP2, SYDE1
Evidence (PubMed): 31871319, 16777452, 17765681, 27481945

(3) RHOF binds effectors at the plasma membrane
Active GTP-bound RHOF binds the following effectors:
BAIAP2L1 (Sudhaharan et al. 2016)
BAIAP2L2 (Sudhaharan et al. 2016)
DIAPH1 (Fan et al. 2010)
DIAPH2 (Gorelik et al. 2011)
FARP1 (Fan et al. 2015)
The following candidate RHOF effectors that can localize to cytosol or the plasma membrane were reported by Bagci et al. 2020 to bind active RHOF:
ACTB (Bagci et al. 2020)
ACTN1 (Bagci et al. 2020)
ADD3 (Bagci et al. 2020)
AKAP12 (Bagci et al. 2020)
ARHGAP1 (Bagci et al. 2020)
ARHGAP39 (Bagci et al. 2020)
BASP1 (Bagci et al. 2020)
CAPZB (Bagci et al. 2020)
CAV1 (Bagci et al. 2020)
CPNE8 (Bagci et al. 2020)
DIAPH3 (Bagci et al. 2020)
ESYT1 (Bagci et al. 2020)
FAM169A (Bagci et al. 2020)
LMNB1 (Bagci et al. 2020)
MCAM (Bagci et al. 2020)
MTMR1 (Bagci et al. 2020)
POTEE (Bagci et al. 2020)
RAB7A (Bagci et al. 2020)
SENP1 (Bagci et al. 2020)
SLC4A7 (Bagci et al. 2020)
SNAP23 (Bagci et al. 2020)
SOWAHC (Bagci et al. 2020)
STEAP3 (Bagci et al. 2020)
TMPO (Bagci et al. 2020)
TOR1AIP1 (Bagci et al. 2020)
VAMP3 (Bagci et al. 2020)
VANGL1 (Bagci et al. 2020)
Several putative effectors that localize to endoplasmic reticulum, endosomes or the mitochondrial outer membrane were reported to bind active RHOF by Bagci et al. 2020, but as the localization of RHOF to these cellular compartments has not been established, these effectors have not been annotated:
EMD
LBR
LEMD3
LMAN1
PGRMC2
VRK2
The following putative effectors were reported not to bind active RHOF:
DBN1 (Bagci et al. 2020)
EFHD2 (Bagci et al. 2020)
GOLGA8R (Bagci et al. 2020)
HINT2 (Bagci et al. 2020)
MOSPD2 (Bagci et al. 2020)
STBD1 (Bagci et al. 2020)
VAPB (Bagci et al. 2020)
Reaction: RHOF effectors [cytosol] + RHOF:GTP [plasma membrane] => RHOF:GTP:RHOF effectors [plasma membrane]
Where:
  RHOF effectors = any of BAIAP2L1, BAIAP2L2, DIAPH1 dimer, DIAPH2 dimer, FARP1, ACTB, ACTN1, ADD3(2-706), AKAP12, ARHGAP1, ARHGAP39, BASP1, CAPZB, CAV1, DIAPH3 dimer, ESYT1, FAM169A, LMNB1, MCAM, MTMR1, POTEE, RAB7A(1-207), SENP1, SLC4A7, SNAP23, SOWAHC, STEAP3, TMPO, TOR1AIP1, VAMP3, VANGL1
  DIAPH1 dimer = complex of 2 DIAPH1
  DIAPH2 dimer = complex of 2 DIAPH2
  DIAPH3 dimer = complex of 2 DIAPH3
  RHOF:GTP:RHOF effectors = complex of RHOF effectors, RHOF:GTP
Evidence (PubMed): 31871319, 20233848, 21119010, 25668492, 27278019

Members (42): ACTB, ACTN1, ADD3, AKAP12, ARHGAP1, ARHGAP12, ARHGAP21, ARHGAP32, ARHGAP39, ARHGAP5, BAIAP2L1, BAIAP2L2, BASP1, CAPZB, CAV1, DEPDC1B, DIAPH1, DIAPH2, DIAPH3, ESYT1, FAM169A, FARP1, LMNB1, MCAM, MTMR1, MYO9B, PIK3R1, PIK3R2, POTEE, RAB7A, RHOF, SENP1, SLC4A7, SNAP23, SOWAHC, SRGAP2, STEAP3, SYDE1, TMPO, TOR1AIP1, VAMP3, VANGL1

Name of the pathway: RHOF GTPase cycle
Reactome R-HSA-9035034

Parent pathway: RHO GTPase cycle

This pathway catalogues RHOF (RIF) GTPase activator proteins (GAPs) and RHOF effectors. RHOF GTPase is thought to exist in the active GTP-bound state in the absence of any GEF activity (Tian et al. 2017). No GDP dissociation inhibitors (GDIs) have been shown to interact with RHOF. RHOF is only found in vertebrates (Gad and Aspenstrom 2010; Fan and Mellor 2012). RHOF regulates cytoskeletal dynamics (Gad and Aspenstrom 2010; Aspenstrom et al. 2014) and promotes the formation of filopodia and stress fibers (Fan and Mellor 2012). RHOF may be involved in actin remodelling in lymphocyte microvilli (Fan and Mellor 2012). In neurons, RHOF contributes to the formation of dendritic spines (Fan and Mellor 2012).
Evidence (PubMed): 28098758, 19818399, 24622787, 22260703